Pathway: lipid IV(A) biosynthesis
Organism: Yersinia pestis

Class: Glycolipid biosynthesis

Sub-pathway: lipid IV(A) from (3R)-3-hydroxytetradecanoyl-[acyl-carrier-protein] and UDP-N-acetyl-alpha-D-glucosamine
Step 1 of 6: Acyl-[acyl-carrier-protein]--UDP-N-acetylglucosamine O-acyltransferase, gene lpxA (YPO1056), UniProt Q8ZH56, EC 2.3.1.129
  a (3R)-hydroxyacyl-[ACP] + UDP-N-acetyl-alpha-D-glucosamine = a UDP-3-O-[(3R)-3-hydroxyacyl]-N-acetyl-alpha-D-glucosamine + holo-[ACP] [RHEA:67812]
  Location: Cytoplasm
  Evidence for the pathway: by sequence model
Step 2 of 6: UDP-3-O-acyl-N-acetylglucosamine deacetylase, gene lpxC (YPO0561), UniProt Q8ZIE3, EC 3.5.1.108
  a UDP-3-O-[(3R)-3-hydroxyacyl]-N-acetyl-alpha-D-glucosamine + H2O = a UDP-3-O-[(3R)-3-hydroxyacyl]-alpha-D-glucosamine + acetate [RHEA:67816]
  Cofactors: Zn(2+)
  Evidence for the pathway: by sequence model
Step 3 of 6: UDP-3-O-(3-hydroxymyristoyl)glucosamine N-acyltransferase, gene lpxD (YPO1054), UniProt P58611, EC 2.3.1.191
  a UDP-3-O-[(3R)-3-hydroxyacyl]-alpha-D-glucosamine + a (3R)-hydroxyacyl-[ACP] = a UDP-2-N,3-O-bis[(3R)-3-hydroxyacyl]-alpha-D-glucosamine + holo-[ACP] + H(+) [RHEA:53836]
  UDP-3-O-[(3R)-3-hydroxytetradecanoyl]-alpha-D-glucosamine + (3R)-hydroxytetradecanoyl-[ACP] = UDP-2-N,3-O-bis[(3R)-3-hydroxytetradecanoyl]-alpha-D-glucosamine + holo-[ACP] + H(+) [RHEA:17817]
  Evidence for the pathway: by sequence model
Step 4 of 6: UDP-2,3-diacylglucosamine hydrolase, gene lpxH (YPO3075), UniProt Q8ZCB8, EC 3.6.1.54
  UDP-2-N,3-O-bis[(3R)-3-hydroxytetradecanoyl]-alpha-D-glucosamine + H2O = 2-N,3-O-bis[(3R)-3-hydroxytetradecanoyl]-alpha-D-glucosaminyl 1-phosphate + UMP + 2 H(+) [RHEA:25213]
  Cofactors: Mn(2+)
  Location: Cell inner membrane; Peripheral membrane protein; Cytoplasmic side
  Evidence for the pathway: by sequence model
Step 5 of 6: Lipid-A-disaccharide synthase, gene lpxB (YPO1057), UniProt Q8ZH55, EC 2.4.1.182
  2-N,3-O-bis[(3R)-3-hydroxytetradecanoyl]-alpha-D-glucosaminyl 1-phosphate + UDP-2-N,3-O-bis[(3R)-3-hydroxytetradecanoyl]-alpha-D-glucosamine = lipid A disaccharide (E. coli) + UDP + H(+) [RHEA:22668]
  a lipid X + a UDP-2-N,3-O-bis[(3R)-3-hydroxyacyl]-alpha-D-glucosamine = a lipid A disaccharide + UDP + H(+) [RHEA:67828]
  Function: Condensation of UDP-2,3-diacylglucosamine and 2,3-diacylglucosamine-1-phosphate to form lipid A disaccharide, a precursor of lipid A, a phosphorylated glycolipid that anchors the lipopolysaccharide to the outer membrane of the cell.
  Evidence for the pathway: by sequence model
Step 6 of 6: Tetraacyldisaccharide 4'-kinase, gene lpxK (YPO1396), UniProt Q8ZGA8, EC 2.7.1.130
  a lipid A disaccharide + ATP = a lipid IVA + ADP + H(+) [RHEA:67840]
  Evidence for the pathway: by sequence model
